Organism: Homo sapiens

Ligands in cell-cell communication lists:
1. NCSTN (Nicastrin): listed by HPMR (via LIANA); most lists have ligand and receptor the other way round
2. [this receptor] (Presenilin-1): listed by NicheNet v2

Receptor: PSEN1
Protein name: Presenilin-1